L-proline biosynthesis in Bradyrhizobium sp. (strain ORS 278)

Class: Amino-acid biosynthesis

Sub-pathway: L-glutamate 5-semialdehyde from L-glutamate
Step 2 of 2: Gamma-glutamyl phosphate reductase, gene proA (BRADO0430), UniProt A4YKF1, EC 1.2.1.41
  L-glutamate 5-semialdehyde + phosphate + NADP(+) = L-glutamyl 5-phosphate + NADPH + H(+) [RHEA:19541]
  Location: Cytoplasm
  Evidence for the pathway: by sequence model
